Pathway figure: microRNA expression in acute myeloid leukaemia: New targets for therapy?
Paper: microRNA expression in acute myeloid leukaemia: New targets for therapy?. Daniel Fletcher, et al. EJHaem. 2022 Aug;3(3):596-608. PMC9421970, F2
Automatic matches of the figure's words to Homo sapiens gene names (unchecked): DICER1, HOXA9, CCND2, BAK1, FBXW7, CDK6, AKT2, TET2, FAS, YWHAZ, MCL1, GATA1, MEIS1, E2F7, KLF5, E2F1, MTOR, BCL11B, PDCD4, SOCS2, SIRT1, MAP3K10, PTEN, CAMKK1, CDH1, HMGB1, MAPK1, ETS1, SPRED1, PRKCD, PDK1, NRAS, FOXO1, FOXO3, F3, MAP2K1, CTDSPL, ERRFI1

Caption: Subversions of miRNAs in AML. microRNAs are (A) upregulated, (B) downregulated or (C) dysregulated. Many of these miRNAs directly or indirectly target common protein families such as cyclins and cyclin‐dependant kinases, or common pathways such as the PI3K and MAPK pathway. These microRNAs are key components of haematopoiesis and their preferential targets regulate key aspects of the cell cycle, maturation and cellular senescence, and as such their dysregulation is implicated in leukaemogenesis. Secondary downstream targets and pathways in black
